MNXR160237: Phosphatidate phosphatase (22:6(4Z,7Z,10Z,13Z,16Z,19Z)/18:0)

Reaction: 1,2-Diacyl-sn-glycerol(22:6(4Z,7Z,10Z,13Z,16Z,19Z)/18:0) (MNXM1091579) + phosphate (MNXM9) = 1-4,7,10,13,16,19-docosahexaenoyl-2-octadecanoyl-sn-glycerol-3-phosphate (MNXM1093586) + H2O (WATER)
Not balanced or not checked.

The same reaction in each source database:
- BiGG PAPA_DHA_STC_c (Phosphatidate phosphatase (22:6(4Z,7Z,10Z,13Z,16Z,19Z)/18:0)): Phosphate + 1,2-Diacyl-sn-glycerol(22:6(4Z,7Z,10Z,13Z,16Z,19Z)/18:0) = H2O H2O + 1-4,7,10,13,16,19-docosahexaenoyl-2-octadecanoyl-sn-glycerol-3-phosphate
